Bile acid and cytokine inhibition of CYP7A1 gene transcription
Bile acids and cytokines inhibit the human cholesterol 7α-hydroxylase gene via the JNK/c-Jun pathway. Tiangang Li, et al. Hepatology. ;43(6):1202-1210. PMC1526464, F8

Mechanisms of bile acid and cytokine inhibition of CYP7A1 gene transcription. Bile acids induce IL-1β synthesis and release from Kupffer cells. These cytokines activate JNK pathway in hepatocytes. The JNK pathway inhibits CYP7A1 via three possible mechanisms. 1) JNK inhibits HNF4α mRNA and protein expressions. 2) JNK phosphorylates HNF4α and reduces its DNA binding and trans-activation activity. 3) JNK induces c-Jun, which interacts with HNF4α and blocks HNF4α interaction with PGC-1α and results in inhibition of CYP7A1.

Possible Homo sapiens genes, matched automatically to the figure's text: IL1B, HNF4A, CYP7A1
